Mycotoxin biosynthesis in Dothistroma septosporum (strain NZE10 / CBS 128990) (Red band needle blight fungus) (Mycosphaerella pini) (part 1 of 2)

Class: Mycotoxin biosynthesis

Member: Versiconal hemiacetal acetate esterase, gene Est1, UniProt M2YJ38, EC 3.1.1.94
  (2S,3S)-versiconal hemiacetal acetate + H2O = (2S-3S)-versiconal hemiacetal + acetate + H(+) [RHEA:35715]
  (3S)-versiconol acetate + H2O = (S)-versiconol + acetate + H(+) [RHEA:35719]
  Function: Versiconal hemiacetal acetate esterase; part of the fragmented gene cluster that mediates the biosynthesis of dothistromin (DOTH), a polyketide toxin very similar in structure to the aflatoxin precursor, versicolorin B (PubMed:12039746, PubMed:17683963, PubMed:22069571, PubMed:23207690, PubMed:23448391). The first step of the pathway is the conversion of acetate to norsolorinic acid (NOR) and requires the fatty acid synthase subunits hexA and hexB, as well as the polyketide synthase pksA (PubMed:16649078, PubMed:23207690). PksA combines a hexanoyl starter unit and 7 malonyl-CoA extender units to synthesize the precursor NOR (By similarity). The hexanoyl starter unit is provided to the acyl-carrier protein (ACP) domain by the fungal fatty acid synthase hexA/hexB (By similarity). The second step is the conversion of NOR to averantin (AVN) and requires the norsolorinic acid ketoreductase nor1, which catalyzes the dehydration of norsolorinic acid to form (1'S)-averantin (PubMed:23207690). The cytochrome P450 monooxygenase avnA then catalyzes the hydroxylation of AVN to 5'hydroxyaverantin (HAVN) (PubMed:23207690). The next step is performed by adhA that transforms HAVN to averufin (AVF) (PubMed:23207690). Averufin might then be converted to hydroxyversicolorone by cypX and avfA (PubMed:23207690). Hydroxyversicolorone is further converted versiconal hemiacetal acetate (VHA) by moxY (PubMed:23207690). VHA is then the substrate for the versiconal hemiacetal acetate esterase est1 to yield versiconal (VAL) (PubMed:23207690). Versicolorin B synthase vbsA then converts VAL to versicolorin B (VERB) by closing the bisfuran ring (PubMed:16649078, PubMed:23207690). Then, the activity of the versicolorin B desaturase verB leads to versicolorin A (VERA) (PubMed:23207690). DotB, a predicted chloroperoxidase, may perform epoxidation of the A-ring of VERA (PubMed:23207690). Alternatively, a cytochrome P450, such as cypX or avnA could catalyze this step (PubMed:23207690). It is also possible that another, uncharacterized, cytochrome P450 enzyme is responsible for this step (PubMed:23207690). Opening of the epoxide could potentially be achieved by the epoxide hydrolase epoA (PubMed:23207690). However, epoA does not seem to be required for DOTH biosynthesis, but other epoxide hydrolases may have the ability to complement this hydrolysis (PubMed:23207690). Alternatively, opening of the epoxide ring could be achieved non-enzymatically (PubMed:23207690). The next step is the deoxygenation of ring A to yield the 5,8-dihydroxyanthraquinone which is most likely catalyzed by the NADPH dehydrogenase encoded by ver1 (PubMed:23207690). The last stages of DOTH biosynthesis are proposed to involve hydroxylation of the bisfuran (PubMed:23207690). OrdB and norB might have oxidative roles here (PubMed:23207690). An alternative possibility is that cytochrome P450 monoogenases such as avnA and cypX might perform these steps in addition to previously proposed steps (PubMed:23207690).
  Evidence for the pathway: curator inference (PMID:22069571, PMID:23207690)
Member: Norsolorinic acid ketoreductase nor1, gene Nor1, UniProt M2Y1A3, EC 1.1.1.349
  (1'S)-averantin + NADP(+) = norsolorinic acid + NADPH + H(+) [RHEA:35447]
  Location: Cytoplasm, cytosol. Vacuole
  Evidence for the pathway: curator inference (PMID:22069571, PMID:23207690)
Member: 5'-hydroxyaverantin dehydrogenase, gene adhA, UniProt M2YJK1, EC 1.1.1.352
  (1'S,5'S)-5'-hydroxyaverantin + NAD(+) = (S)-5'-oxoaverantin + NADH + H(+) [RHEA:35475]
  (1'S,5'R)-5'-hydroxyaverantin + NAD(+) = (S)-5'-oxoaverantin + NADH + 2 H(+) [RHEA:35479]
  Location: Cytoplasm, cytosol
  Evidence for the pathway: curator inference (PMID:22069571, PMID:23207690)
Member: Averufin oxidase A, gene avfA, UniProt M2XHE6, EC 1.-.-.-
  Function: Averufin oxidase A; part of the fragmented gene cluster that mediates the biosynthesis of dothistromin (DOTH), a polyketide toxin very similar in structure to the aflatoxin precursor, versicolorin B (PubMed:12039746, PubMed:17683963, PubMed:22069571, PubMed:23207690, PubMed:23448391). The first step of the pathway is the conversion of acetate to norsolorinic acid (NOR) and requires the fatty acid synthase subunits hexA and hexB, as well as the polyketide synthase pksA (PubMed:16649078, PubMed:23207690). PksA combines a hexanoyl starter unit and 7 malonyl-CoA extender units to synthesize the precursor NOR (By similarity). The hexanoyl starter unit is provided to the acyl-carrier protein (ACP) domain by the fungal fatty acid synthase hexA/hexB (By similarity). The second step is the conversion of NOR to averantin (AVN) and requires the norsolorinic acid ketoreductase nor1, which catalyzes the dehydration of norsolorinic acid to form (1'S)-averantin (PubMed:23207690). The cytochrome P450 monooxygenase avnA then catalyzes the hydroxylation of AVN to 5'hydroxyaverantin (HAVN) (PubMed:23207690). The next step is performed by adhA that transforms HAVN to averufin (AVF) (PubMed:23207690). Averufin might then be converted to hydroxyversicolorone by cypX and avfA (PubMed:23207690). Hydroxyversicolorone is further converted versiconal hemiacetal acetate (VHA) by moxY (PubMed:23207690). VHA is then the substrate for the versiconal hemiacetal acetate esterase est1 to yield versiconal (VAL) (PubMed:23207690). Versicolorin B synthase vbsA then converts VAL to versicolorin B (VERB) by closing the bisfuran ring (PubMed:16649078, PubMed:23207690). Then, the activity of the versicolorin B desaturase verB leads to versicolorin A (VERA) (PubMed:23207690). DotB, a predicted chloroperoxidase, may perform epoxidation of the A-ring of VERA (PubMed:23207690). Alternatively, a cytochrome P450, such as cypX or avnA could catalyze this step (PubMed:23207690). It is also possible that another, uncharacterized, cytochrome P450 enzyme is responsible for this step (PubMed:23207690). Opening of the epoxide could potentially be achieved by the epoxide hydrolase epoA (PubMed:23207690). However, epoA does not seem to be required for DOTH biosynthesis, but other epoxide hydrolases may have the ability to complement this hydrolysis (PubMed:23207690). Alternatively, opening of the epoxide ring could be achieved non-enzymatically (PubMed:23207690). The next step is the deoxygenation of ring A to yield the 5,8-dihydroxyanthraquinone which is most likely catalyzed by the NADPH dehydrogenase encoded by ver1 (PubMed:23207690). The last stages of DOTH biosynthesis are proposed to involve hydroxylation of the bisfuran (PubMed:23207690). OrdB and norB might have oxidative roles here (PubMed:23207690). An alternative possibility is that cytochrome P450 monoogenases such as avnA and cypX might perform these steps in addition to previously proposed steps (PubMed:23207690).
  Evidence for the pathway: curator inference (PMID:22069571, PMID:23207690)
Member: Averantin hydroxylase, gene avnA, UniProt M2YJD1, EC 1.14.14.116
  (1'S)-averantin + reduced [NADPH--hemoprotein reductase] + O2 = (1'S,5'R)-5'-hydroxyaverantin + oxidized [NADPH--hemoprotein reductase] + H2O [RHEA:35575]
  (1'S)-averantin + reduced [NADPH--hemoprotein reductase] + O2 = (1'S,5'S)-5'-hydroxyaverantin + oxidized [NADPH--hemoprotein reductase] + H2O + H(+) [RHEA:35571]
  Cofactors: heme
  Location: Membrane; Single-pass membrane protein
  Evidence for the pathway: curator inference (PMID:22069571, PMID:23207690)
Member: Cytochrome P450 monooxygenase cypX, gene cypX, UniProt M2YIZ5, EC 1.-.-.-
  Cofactors: heme
  Location: Membrane; Single-pass membrane protein
  Function: Cytochrome P450 monooxygenase; part of the fragmented gene cluster that mediates the biosynthesis of dothistromin (DOTH), a polyketide toxin very similar in structure to the aflatoxin precursor, versicolorin B (PubMed:12039746, PubMed:17683963, PubMed:22069571, PubMed:23207690, PubMed:23448391). The first step of the pathway is the conversion of acetate to norsolorinic acid (NOR) and requires the fatty acid synthase subunits hexA and hexB, as well as the polyketide synthase pksA (PubMed:16649078, PubMed:23207690). PksA combines a hexanoyl starter unit and 7 malonyl-CoA extender units to synthesize the precursor NOR (By similarity). The hexanoyl starter unit is provided to the acyl-carrier protein (ACP) domain by the fungal fatty acid synthase hexA/hexB (By similarity). The second step is the conversion of NOR to averantin (AVN) and requires the norsolorinic acid ketoreductase nor1, which catalyzes the dehydration of norsolorinic acid to form (1'S)-averantin (PubMed:23207690). The cytochrome P450 monooxygenase avnA then catalyzes the hydroxylation of AVN to 5'hydroxyaverantin (HAVN) (PubMed:23207690). The next step is performed by adhA that transforms HAVN to averufin (AVF) (PubMed:23207690). Averufin might then be converted to hydroxyversicolorone by cypX and avfA (PubMed:23207690). Hydroxyversicolorone is further converted versiconal hemiacetal acetate (VHA) by moxY (PubMed:23207690). VHA is then the substrate for the versiconal hemiacetal acetate esterase est1 to yield versiconal (VAL) (PubMed:23207690). Versicolorin B synthase vbsA then converts VAL to versicolorin B (VERB) by closing the bisfuran ring (PubMed:16649078, PubMed:23207690). Then, the activity of the versicolorin B desaturase verB leads to versicolorin A (VERA) (PubMed:23207690). DotB, a predicted chloroperoxidase, may perform epoxidation of the A-ring of VERA (PubMed:23207690). Alternatively, a cytochrome P450, such as cypX or avnA could catalyze this step (PubMed:23207690). It is also possible that another, uncharacterized, cytochrome P450 enzyme is responsible for this step (PubMed:23207690). Opening of the epoxide could potentially be achieved by the epoxide hydrolase epoA (PubMed:23207690). However, epoA does not seem to be required for DOTH biosynthesis, but other epoxide hydrolases may have the ability to complement this hydrolysis (PubMed:23207690). Alternatively, opening of the epoxide ring could be achieved non-enzymatically (PubMed:23207690). The next step is the deoxygenation of ring A to yield the 5,8-dihydroxyanthraquinone which is most likely catalyzed by the NADPH dehydrogenase encoded by ver1 (PubMed:23207690). The last stages of DOTH biosynthesis are proposed to involve hydroxylation of the bisfuran (PubMed:23207690). OrdB and norB might have oxidative roles here (PubMed:23207690). An alternative possibility is that cytochrome P450 monoogenases such as avnA and cypX might perform these steps in addition to previously proposed steps (PubMed:23207690).
  Evidence for the pathway: curator inference (PMID:22069571, PMID:23207690)
Member: Dothistromin biosynthesis peroxidase dotB, gene dotB, UniProt M2XZY2, EC 1.11.-.-
  Cofactors: heme b
  Function: Peroxidase; part of the fragmented gene cluster that mediates the biosynthesis of dothistromin (DOTH), a polyketide toxin very similar in structure to the aflatoxin precursor, versicolorin B (PubMed:12039746, PubMed:17683963, PubMed:22069571, PubMed:23207690, PubMed:23448391). The first step of the pathway is the conversion of acetate to norsolorinic acid (NOR) and requires the fatty acid synthase subunits hexA and hexB, as well as the polyketide synthase pksA (PubMed:16649078, PubMed:23207690). PksA combines a hexanoyl starter unit and 7 malonyl-CoA extender units to synthesize the precursor NOR (By similarity). The hexanoyl starter unit is provided to the acyl-carrier protein (ACP) domain by the fungal fatty acid synthase hexA/hexB (By similarity). The second step is the conversion of NOR to averantin (AVN) and requires the norsolorinic acid ketoreductase nor1, which catalyzes the dehydration of norsolorinic acid to form (1'S)-averantin (PubMed:23207690). The cytochrome P450 monooxygenase avnA then catalyzes the hydroxylation of AVN to 5'hydroxyaverantin (HAVN) (PubMed:23207690). The next step is performed by adhA that transforms HAVN to averufin (AVF) (PubMed:23207690). Averufin might then be converted to hydroxyversicolorone by cypX and avfA (PubMed:23207690). Hydroxyversicolorone is further converted versiconal hemiacetal acetate (VHA) by moxY (PubMed:23207690). VHA is then the substrate for the versiconal hemiacetal acetate esterase est1 to yield versiconal (VAL) (PubMed:23207690). Versicolorin B synthase vbsA then converts VAL to versicolorin B (VERB) by closing the bisfuran ring (PubMed:16649078, PubMed:23207690). Then, the activity of the versicolorin B desaturase verB leads to versicolorin A (VERA) (PubMed:23207690). DotB, a predicted chloroperoxidase, may perform epoxidation of the A-ring of VERA (PubMed:23207690). Alternatively, a cytochrome P450, such as cypX or avnA could catalyze this step (PubMed:23207690). It is also possible that another, uncharacterized, cytochrome P450 enzyme is responsible for this step (PubMed:23207690). Opening of the epoxide could potentially be achieved by the epoxide hydrolase epoA (PubMed:23207690). However, epoA does not seem to be required for DOTH biosynthesis, but other epoxide hydrolases may have the ability to complement this hydrolysis (PubMed:23207690). Alternatively, opening of the epoxide ring could be achieved non-enzymatically (PubMed:23207690). The next step is the deoxygenation of ring A to yield the 5,8-dihydroxyanthraquinone which is most likely catalyzed by the NADPH dehydrogenase encoded by ver1 (PubMed:23207690). The last stages of DOTH biosynthesis are proposed to involve hydroxylation of the bisfuran (PubMed:23207690). OrdB and norB might have oxidative roles here (PubMed:23207690). An alternative possibility is that cytochrome P450 monoogenases such as avnA and cypX might perform these steps in addition to previously proposed steps (PubMed:23207690).
  Evidence for the pathway: curator inference (PMID:22069571, PMID:23207690)
Member: Putative epoxide hydrolase, gene epoA, UniProt M2WIS5, EC 3.-.-.-
  Function: Putative epoxide hydrolase; part of the fragmented gene cluster that mediates the biosynthesis of dothistromin (DOTH), a polyketide toxin very similar in structure to the aflatoxin precursor, versicolorin B (PubMed:12039746, PubMed:17683963, PubMed:22069571, PubMed:23207690, PubMed:23448391). The first step of the pathway is the conversion of acetate to norsolorinic acid (NOR) and requires the fatty acid synthase subunits hexA and hexB, as well as the polyketide synthase pksA (PubMed:16649078, PubMed:23207690). PksA combines a hexanoyl starter unit and 7 malonyl-CoA extender units to synthesize the precursor NOR (By similarity). The hexanoyl starter unit is provided to the acyl-carrier protein (ACP) domain by the fungal fatty acid synthase hexA/hexB (By similarity). The second step is the conversion of NOR to averantin (AVN) and requires the norsolorinic acid ketoreductase nor1, which catalyzes the dehydration of norsolorinic acid to form (1'S)-averantin (PubMed:23207690). The cytochrome P450 monooxygenase avnA then catalyzes the hydroxylation of AVN to 5'hydroxyaverantin (HAVN) (PubMed:23207690). The next step is performed by adhA that transforms HAVN to averufin (AVF) (PubMed:23207690). Averufin might then be converted to hydroxyversicolorone by cypX and avfA (PubMed:23207690). Hydroxyversicolorone is further converted versiconal hemiacetal acetate (VHA) by moxY (PubMed:23207690). VHA is then the substrate for the versiconal hemiacetal acetate esterase est1 to yield versiconal (VAL) (PubMed:23207690). Versicolorin B synthase vbsA then converts VAL to versicolorin B (VERB) by closing the bisfuran ring (PubMed:16649078, PubMed:23207690). Then, the activity of the versicolorin B desaturase verB leads to versicolorin A (VERA) (PubMed:23207690). DotB, a predicted chloroperoxidase, may perform epoxidation of the A-ring of VERA (PubMed:23207690). Alternatively, a cytochrome P450, such as cypX or avnA could catalyze this step (PubMed:23207690). It is also possible that another, uncharacterized, cytochrome P450 enzyme is responsible for this step (PubMed:23207690). Opening of the epoxide could potentially be achieved by the epoxide hydrolase epoA (PubMed:23207690). However, epoA does not seem to be required for DOTH biosynthesis, but other epoxide hydrolases may have the ability to complement this hydrolysis (PubMed:23207690). Alternatively, opening of the epoxide ring could be achieved non-enzymatically (PubMed:23207690). The next step is the deoxygenation of ring A to yield the 5,8-dihydroxyanthraquinone which is most likely catalyzed by the NADPH dehydrogenase encoded by ver1 (PubMed:23207690). The last stages of DOTH biosynthesis are proposed to involve hydroxylation of the bisfuran (PubMed:23207690). OrdB and norB might have oxidative roles here (PubMed:23207690). An alternative possibility is that cytochrome P450 monoogenases such as avnA and cypX might perform these steps in addition to previously proposed steps (PubMed:23207690).
  Evidence for the pathway: curator inference (PMID:22069571, PMID:23207690)
Member: Fatty acid synthase alpha subunit hexA, gene hexA, UniProt M2YJJ3, EC 2.3.1.86, 1.1.1.100, 2.3.1.41
  acetyl-CoA + n malonyl-CoA + 2n NADPH + 4n H(+) = a long-chain-acyl-CoA + n CoA + n CO2 + 2n NADP(+).
  a fatty acyl-[ACP] + malonyl-[ACP] + H(+) = a 3-oxoacyl-[ACP] + holo-[ACP] + CO2 [RHEA:22836]
  a (3R)-hydroxyacyl-[ACP] + NADP(+) = a 3-oxoacyl-[ACP] + NADPH + H(+) [RHEA:17397]
  Evidence for the pathway: curator inference (PMID:22069571, PMID:23207690)
Member: Fatty acid synthase beta subunit hexB, gene hexB, UniProt M2XHU6, EC 2.3.1.86, 3.1.2.14, 4.2.1.59, 1.3.1.9, 2.3.1.38, 2.3.1.39
  acetyl-CoA + n malonyl-CoA + 2n NADPH + 4n H(+) = a long-chain-acyl-CoA + n CoA + n CO2 + 2n NADP(+).
  holo-[ACP] + acetyl-CoA = acetyl-[ACP] + CoA [RHEA:41788]
  holo-[ACP] + malonyl-CoA = malonyl-[ACP] + CoA [RHEA:41792]
  a (3R)-hydroxyacyl-[ACP] = a (2E)-enoyl-[ACP] + H2O [RHEA:13097]
  a 2,3-saturated acyl-[ACP] + NAD(+) = a (2E)-enoyl-[ACP] + NADH + H(+) [RHEA:10240]
  (9Z)-octadecenoyl-[ACP] + H2O = (9Z)-octadecenoate + holo-[ACP] + H(+) [RHEA:15057]
  Evidence for the pathway: curator inference (PMID:22069571, PMID:23207690)
Member: Monooxygenase hypC, gene hypC, UniProt M2WJF5, EC 1.-.-.-
  Location: Membrane; Multi-pass membrane protein
  Function: Monooxygenase; part of the fragmented gene cluster that mediates the biosynthesis of dothistromin (DOTH), a polyketide toxin very similar in structure to the aflatoxin precursor, versicolorin B (PubMed:12039746, PubMed:17683963, PubMed:22069571, PubMed:23207690, PubMed:23448391). The first step of the pathway is the conversion of acetate to norsolorinic acid (NOR) and requires the fatty acid synthase subunits hexA and hexB, as well as the polyketide synthase pksA (PubMed:16649078, PubMed:23207690). PksA combines a hexanoyl starter unit and 7 malonyl-CoA extender units to synthesize the precursor NOR (By similarity). The hexanoyl starter unit is provided to the acyl-carrier protein (ACP) domain by the fungal fatty acid synthase hexA/hexB (By similarity). The second step is the conversion of NOR to averantin (AVN) and requires the norsolorinic acid ketoreductase nor1, which catalyzes the dehydration of norsolorinic acid to form (1'S)-averantin (PubMed:23207690). The cytochrome P450 monooxygenase avnA then catalyzes the hydroxylation of AVN to 5'hydroxyaverantin (HAVN) (PubMed:23207690). The next step is performed by adhA that transforms HAVN to averufin (AVF) (PubMed:23207690). Averufin might then be converted to hydroxyversicolorone by cypX and avfA (PubMed:23207690). Hydroxyversicolorone is further converted versiconal hemiacetal acetate (VHA) by moxY (PubMed:23207690). VHA is then the substrate for the versiconal hemiacetal acetate esterase est1 to yield versiconal (VAL) (PubMed:23207690). Versicolorin B synthase vbsA then converts VAL to versicolorin B (VERB) by closing the bisfuran ring (PubMed:16649078, PubMed:23207690). Then, the activity of the versicolorin B desaturase verB leads to versicolorin A (VERA) (PubMed:23207690). DotB, a predicted chloroperoxidase, may perform epoxidation of the A-ring of VERA (PubMed:23207690). Alternatively, a cytochrome P450, such as cypX or avnA could catalyze this step (PubMed:23207690). It is also possible that another, uncharacterized, cytochrome P450 enzyme is responsible for this step (PubMed:23207690). Opening of the epoxide could potentially be achieved by the epoxide hydrolase epoA (PubMed:23207690). However, epoA does not seem to be required for DOTH biosynthesis, but other epoxide hydrolases may have the ability to complement this hydrolysis (PubMed:23207690). Alternatively, opening of the epoxide ring could be achieved non-enzymatically (PubMed:23207690). The next step is the deoxygenation of ring A to yield the 5,8-dihydroxyanthraquinone which is most likely catalyzed by the NADPH dehydrogenase encoded by ver1 (PubMed:23207690). The last stages of DOTH biosynthesis are proposed to involve hydroxylation of the bisfuran (PubMed:23207690). OrdB and norB might have oxidative roles here (PubMed:23207690). An alternative possibility is that cytochrome P450 monoogenases such as avnA and cypX might perform these steps in addition to previously proposed steps (PubMed:23207690).
  Evidence for the pathway: curator inference (PMID:22069571, PMID:23207690)
